PIAS (PIAS (protein inhibitors of activated STAT))
Signalling relations curated in SPIKE. Organism: Homo sapiens.

- Family with members: PIAS1, PIAS2, PIAS4, PIAS3